S-adenosyl-L-methionine biosynthesis in Limosilactobacillus reuteri subsp. reuteri (strain JCM 1112) (Lactobacillus reuteri)

Class: Amino-acid biosynthesis

Sub-pathway: S-adenosyl-L-methionine from L-methionine
Step 1 of 1: S-adenosylmethionine synthase, gene metK (LAR_1229), UniProt B2G8G3, EC 2.5.1.6
  L-methionine + ATP + H2O = S-adenosyl-L-methionine + phosphate + diphosphate [RHEA:21080]
  Cofactors: Mg(2+), K(+)
  Location: Cytoplasm
  Evidence for the pathway: by sequence model
